Pathway figure: Phytochemicals in Daucus carota and Their Health Benefits—Review Article
Paper: Phytochemicals in Daucus carota and Their Health Benefits—Review Article. Tanveer Ahmad, et al. Foods. 2019 Sep;8(9):424. PMC6770766, Figure 7
Candidate Homo sapiens genes, from OCR of the figure and alias matching: NT5C2, OFCC1, WDTC1

Caption: Schematic representation of the biosynthetic pathway of ascorbic acid in carrot: (1) hexokinase; (2) phosphoglucose isomerase; (3) phosphomannose isomerase; (4) phosphomannose mutase; (5) guanosine diphosphate (GDP)-mannose pyrophosphorylase; (6) GDP-mannose epimerase; (7) GDP-l-galactose phosphorylase; (8) l-galactose-phosphatase; (9) l-galactose-dehydrogenase; (10) l-galactose-1,4-lactone dehydrogenase.
